Pathway figure: Different nodes of metabolic pathway that can influence trehalose biosynthesis when glycolytic carbon source (glucose, sucrose, starch) and gluconeogenic carbon source (glycerol) used as substrate
Paper: Trends in bacterial trehalose metabolism and significant nodes of metabolic pathway in the direction of trehalose accumulation. Rohit Ruhal, et al. Microb Biotechnol. 2013 Sep;6(5):493-502. PMC3918152, F6

Caption: Different nodes of metabolic pathway that can influence trehalose biosynthesis when glycolytic carbon source (glucose, sucrose, starch) and gluconeogenic carbon source (glycerol) used as substrate. 1 – Hexokinase, 2 – glucose-6-P dehydrogenase, 3 – phosphoglucoisomerase, 4 – fructokinase, 5 – fructose 1,6 diP, 6 – phosphoglucomutase, 7 – NDP-glucose pyrophosphorylase, 8 – OtsAB, 9 – trehalase and 10 – TreS.
